# Anoxia
Organism: Homo sapiens
Source: DisGeNet, disease

Members (33):
ACADVL, ACTB, ADK, AHCY, ALDH1L1, ALDOB, APOA1, ATF4, ATP5F1B, BDNF, CA9, CPA2, CS, CTRB1, EGR1, ESD, GAPDH, GNAS, MPO, NME1, NOS1, NOS3, NPPA, PCK2, PDYN, PLAT, POMC, RPS14, RPS2, SARDH, SOD2, TFPI, TKT